Reaction pattern (SMIRKS) and its reactant and product patterns
[H][#6:3](-[#7:5])-[#6:2]-[#8:1]([H])
[H][#6:2]-[#6:3](-[#7:5])-[#8:1]([H])

Rule 2-Hydroxyethylamine > Hemiaminal: [H][#6:3](-[#7:5])-[#6:2]-[#8:1]([H])>>[H][#6:2]-[#6:3](-[#7:5])-[#8:1]([H])